Organism: Homo sapiens
Source: DisGeNet, disease

Members (42):
ABCB4, ACE, ADIPOQ, B3GAT1, CD14, CSF2, CYP17A1, CYP1A2, CYP2E1, F2, FAS, FGF21, GSTA1, GSTM1, GSTP1, GSTT1, IKBKG, IL1A, IL3, IL4, JAK2, LAMA1, LDLR, LEP, LIF, MMP1, NFE2L2, NR1H4, PNPLA3, PPARA, PPARD, PRF1, RAG2, SCARB1, SERPINB2, SIRT1, SREBF1, STC2, TGFB1, TM6SF2, TNFRSF1B, XBP1

Category: Non-alcoholic Fatty Liver Disease